Equation: succinyl-CoA + L-ornithine = N(2)-succinyl-L-ornithine + CoA + H(+)
Participants:
- succinyl-CoA [succinyl-CoA(5−)]: CHEBI:57292; formula C25H35N7O19P3S, charge -5; SMILES CC(C)(COP(=O)([O-])OP(=O)([O-])OC[C@H]1O[C@@H](n2cnc3c(N)ncnc32)[C@H](O)[C@@H]1OP(=O)([O-])[O-])[C@@H](O)C(=O)NCCC(=O)NCCSC(=O)CCC(=O)[O-]
- L-ornithine [L-ornithinium(1+)]: CHEBI:46911; formula C5H13N2O2, charge 1; SMILES [NH3+]CCC[C@H]([NH3+])C(=O)[O-]
- N(2)-succinyl-L-ornithine [N2-succinyl-L-ornithinate(1−)]: CHEBI:58514; formula C9H15N2O5, charge -1; SMILES [NH3+]CCC[C@H](NC(=O)CCC(=O)[O-])C(=O)[O-]
- CoA [coenzyme A(4−)]: CHEBI:57287; formula C21H32N7O16P3S, charge -4; SMILES CC(C)(COP(=O)([O-])OP(=O)([O-])OC[C@H]1O[C@@H](n2cnc3c(N)ncnc32)[C@H](O)[C@@H]1OP(=O)([O-])[O-])[C@@H](O)C(=O)NCCC(=O)NCCS
- H(+) [hydron]: CHEBI:15378; formula H, charge 1; SMILES [H+]
Reaction SMILES (left to right): CC(C)(COP(=O)([O-])OP(=O)([O-])OC[C@H]1O[C@@H](N2C=NC3=C2N=CN=C3N)[C@H](O)[C@@H]1OP(=O)([O-])[O-])[C@@H](O)C(=O)NCCC(=O)NCCSC(=O)CCC(=O)[O-].[NH3+]CCC[C@H]([NH3+])C(=O)[O-]>>[NH3+]CCC[C@H](NC(=O)CCC(=O)[O-])C(=O)[O-].CC(C)(COP(=O)([O-])OP(=O)([O-])OC[C@H]1O[C@@H](N2C=NC3=C2N=CN=C3N)[C@H](O)[C@@H]1OP(=O)([O-])[O-])[C@@H](O)C(=O)NCCC(=O)NCCS.[H+]
Status: approved, chemically balanced.

Literature: PMID:7523119

Enzyme classification: EC 2.3.1.109, arginine N-succinyltransferase
Rhea entry RHEA:65020.
